A KEGG ortholog group

Pathways
- Cytokine-cytokine receptor interaction (map04060)
- JAK-STAT signaling pathway (map04630)
- IL-17 signaling pathway (map04657)
- Th1 and Th2 cell differentiation (map04658)
- Fc epsilon RI signaling pathway (map04664)
- Pathways in cancer (map05200)
- Asthma (map05310)
- Inflammatory bowel disease (map05321)

Diseases
- Asthma (H00079)
- Graft-versus-host disease (H00084)
- Allergic rhinitis (H01360)

Functional classification
- KEGG Orthology (KO) > Brite Hierarchies > Protein families: signaling and cellular processes > Cytokines and neuropeptides
- Cytokines and neuropeptides > Cytokines > Interleukins

This ortholog is interleukin 13.
KEGG ortholog K05435
Symbol: IL13

Genes in model organisms
- Homo sapiens (human): IL13
- Mus musculus (house mouse): Il13
- Rattus norvegicus (rat): Il13

Cross-references
- GO: 0005144

References
- Minty A et al. Interleukin-13 is a new human lymphokine regulating inflammatory and immune responses. Nature 362:248-50 (1993) PMID:8096327
- Geskin LJ et al. Interleukin-13 is overexpressed in cutaneous T-cell lymphoma cells and regulates their proliferation. Blood 125:2798-805 (2015) doi:10.1182/blood-2014-07-590398
